Organism: Homo sapiens
Source: OmniPath curated transcription factor targets

Targets, with the resources that list them (1):
- PTGIR (prostaglandin I2 receptor): HTRIdb; PMID 19118563

Transcription factor: FLT1 (fms related receptor tyrosine kinase 1)
